igf2bp3 (ZFIN:ZDB-GENE-000308-1)
Organism: Danio rerio
Type: Gene Ontology causal activity model

Annotated activities:
- igf2bp3 has mRNA 3'-UTR binding [direct assay: PMID 24735541]